Pathway figure: DNA double-strand breaks (DSBs) response pathway
Paper: Crosstalk between PTEN/PI3K/Akt Signalling and DNA Damage in the Oocyte: Implications for Primordial Follicle Activation, Oocyte Quality and Ageing. Mila Maidarti, et al. Cells. 2020 Jan;9(1):200. PMC7016612, F2
Automatic matches of the figure's words to Homo sapiens gene names (unchecked): MDC1, ATM, CDC25A, CDK1, CDK2, CDK4, DMC1, BRCA2, RAD51, BCL2

Caption: DNA double-strand breaks (DSBs) response pathway. (A) Homologous recombination (HR) repair pathway to combat DNA DSBs. Detection and recognition of DNA DSBs by the meiotic recombination 11-Rad50-nijmegen breakage syndrome 1 (MRN) complex (MRE11-RAD50-NBS1) triggers phosphorylation of ataxia telangiectasia mutated (ATM). Activation of ATM results in the phosphorylation of several DNA damage response (DDR) kinases such as histone protein, H2A variant, H2AX, at Serine 139 to generate γH2AX, checkpoint kinase 2 (Chk2) and p53 (TAp63α in primordial oocytes), mediating the effects of ATM on DNA damage repair, cell-cycle arrest and apoptosis. p63 induces cell-cycle arrest by activating the transcription of p21, which may hinder cell cycle progression through inhibition of cyclin-dependent kinase 2 (Cdk2) and Cdk 4 activity. Mediator DNA damage checkpoint protein 1 (MDC1) binds to γH2AX via breast cancer susceptibility gene 1 (BRCA1) and forms foci that co-localise with γH2AX. In oocytes, the DNA strand resection is activated and leads to homologous recombination (HR). Activation of HR generates single-strand DNA (ssDNA) at multiple steps and requires a specific factor, replication protein A (RPA). The ssDNA binding protein complex RPA in oocytes is replaced by Rad51 and meiotic cDNA1 (Dmc1). (B) Activated Chk2 promotes degradation of cell division cycle (Cdc25) and ultimately provokes cell cycle arrest through phosphorylation of Cdk2 and 4. Alternatively, in response to excessive or irreparable DNA damage, p63 may induce a cascade of apoptotic signalling pathway that requires transcriptional induction of p53 upregulated modulator of apoptosis (PUMA) and NOXA [,]. Apoptosis is controlled by the balance between pro-apoptosis B-cell lymphoma 2 (Bcl2) and anti-apoptosis B-cell lymphoma (Bcl)-associated X (BAX) activity. (C) An interplay of dimeric to the tetrameric formation of TAp63α. Phosphorylation of TAp63α ultimately transforms the inactive dimeric form of TAp63α to the active tetrameric form (figure adapted from [,,]).
